Organism: Homo sapiens
EC: 3.1.3.9

## Function
Hydrolyzes glucose-6-phosphate to glucose in the endoplasmic reticulum. Forms with the glucose-6-phosphate transporter (SLC37A4/G6PT) the complex responsible for glucose production through glycogenolysis and gluconeogenesis. Hence, it is the key enzyme in homeostatic regulation of blood glucose levels.

## Reactions catalysed
Glucose 1-phosphate + Water => D-Glucose + Phosphate
Glucose 6-phosphate + Water <=> D-Glucose + Phosphate
α-D-Glucose + Phosphate => Glucose 6-phosphate + Water

Enzyme or complex: Glucose-6-phosphatase (G6PC, UniProt P35575)